mRNA stabilization through putrescine (rat)
Organism: Rattus norvegicus
Type: Gene Ontology causal activity model
Gene products: Elavl1, Hnrnpd, Jund

Activities:
1. mRNA 3'-UTR binding, enabled by Elavl1 [physical interaction: PMID 20805360]
   input: Jund [PMID 20805360]
   occurs in: cytoplasm [PMID 20805360]
   part of: positive regulation of 3'-UTR-mediated mRNA stabilization [PMID 20805360]
   small-molecule inhibitor (-): putrescine

2. mRNA 3'-UTR binding, enabled by Hnrnpd [physical interaction: PMID 20805360]
   input: Jund [PMID 20805360]
   occurs in: cytoplasm [PMID 20805360]
   part of: 3'-UTR-mediated mRNA destabilization [PMID 20805360]
   small-molecule activator (+): putrescine